Venlafaxine Hydrochloride
Pimephales promelas, Comparative Toxicogenomics Database, MeSH D000069470

Interactions in context:
- [Fluoxetine co-treated with Venlafaxine Hydrochloride co-treated with Carbamazepine] results in increased expression of EFNA1 mRNA (PMID 22701549)
- [Fluoxetine co-treated with Venlafaxine Hydrochloride co-treated with Carbamazepine] results in increased expression of EFNA2 mRNA (PMID 22701549)
- [Fluoxetine co-treated with Venlafaxine Hydrochloride co-treated with Carbamazepine] results in increased expression of EFNA3 mRNA (PMID 22701549)
- [Fluoxetine co-treated with Venlafaxine Hydrochloride co-treated with Carbamazepine] results in increased expression of EFNA5 mRNA (PMID 22701549)
- [Fluoxetine co-treated with Venlafaxine Hydrochloride co-treated with Carbamazepine] results in increased expression of EFNB1 mRNA (PMID 22701549)
- [Fluoxetine co-treated with Venlafaxine Hydrochloride co-treated with Carbamazepine] results in increased expression of EFNB3 mRNA (PMID 22701549)
- [Fluoxetine co-treated with Venlafaxine Hydrochloride co-treated with Carbamazepine] results in decreased expression of HTR1A mRNA (PMID 22701549)
- [Fluoxetine co-treated with Venlafaxine Hydrochloride co-treated with Carbamazepine] results in decreased expression of HTR1B mRNA (PMID 22701549)
- [Fluoxetine co-treated with Venlafaxine Hydrochloride co-treated with Carbamazepine] results in decreased expression of HTR2C mRNA (PMID 22701549)
- [Fluoxetine co-treated with Venlafaxine Hydrochloride co-treated with Carbamazepine] results in decreased expression of HTR4 mRNA (PMID 22701549)
- [Fluoxetine co-treated with Venlafaxine Hydrochloride co-treated with Carbamazepine] results in decreased expression of HTR7 mRNA (PMID 22701549)
- [Fluoxetine co-treated with Venlafaxine Hydrochloride co-treated with Carbamazepine] results in decreased expression of PLXNA3 mRNA (PMID 22701549)
- [Fluoxetine co-treated with Venlafaxine Hydrochloride co-treated with Carbamazepine] results in decreased expression of PLXNB1 mRNA (PMID 22701549)
- [Fluoxetine co-treated with Venlafaxine Hydrochloride co-treated with Carbamazepine] results in decreased expression of PLXND1 mRNA (PMID 22701549)
- [Fluoxetine co-treated with Venlafaxine Hydrochloride co-treated with Carbamazepine] results in decreased expression of ROBO2 mRNA (PMID 22701549)
- [Fluoxetine co-treated with Venlafaxine Hydrochloride co-treated with Carbamazepine] results in decreased expression of SLC6A4 mRNA (PMID 22701549)
